Pathway figure: Scheme of processes that maintain a certain receptor density on the postsynaptic membrane at the activated synapse
Paper: On the dynamical aspects of local translation at the activated synapse. Tamara M. Khlebodarova, et al. BMC Bioinformatics. 2020;21(Suppl 11):258. PMC7488754, F1
Candidate Homo sapiens genes, from OCR of the figure and alias matching: SHANK3, TSC2, TSC1, RHEB
Candidate Mus musculus genes, from OCR of the figure and alias matching: Shank3, Tsc2, te, Tsc1, Rheb

Caption: Scheme of processes that maintain a certain receptor density on the postsynaptic membrane at the activated synapse. The right hand side shows signaling pathways for the regulation of FMRP-dependent translation through PP2A phosphatase and S6 kinase. On the left is the recycling of receptors through endocytosis (marked in light brown). The delay parameters τа and τb describe the time of activation (green arrow) and inhibition (dark red arrow) of de novo protein synthesis, τe is the time of protein translation and inclusion into the receptor complex (violet arrow), and τr is the time the receptor protein is localized in the endosome. The krz constant describes the efficiency of receptor recycling, the krx and kdx constants are the rates of receptor inclusion into the endosome and its degradation, respectively; kdz constant is the rate of receptor proteins degradation in the endosome. mGluR (metabotropic glutamate receptor); FMRP (fragile X mental retardation protein) – dendritic mRNA-binding protein; NRXNs (neurexins) – presynaptic membrane proteins; NLGNs (neuroligins), SHANK3 (SH3 domain and ankyrin repeat-containing protein), PCD-95 (postsynaptic density protein 95), HOMER – postsynaptic membrane proteins; PIKE (phosphoinositide-3 kinase enhancer), PI3K (phosphatidylinositol 3-kinase), Akt (protein kinase B), TSC1 (tumor suppressor hamartin), TSC2 (tumor suppressor tuberin), Rheb (Ras homolog enriched in brain), S6 kinase – mTOR (mammalian target of rapamycin) signaling pathway. Red color marks the names of proteins whose gene mutations are associated with neurodegenerative diseases
